JMJD1C (jumonji domain containing 1C)
Signalling relations curated in SPIKE. Organism: Homo sapiens.

- Upstream: ATM regulates (effect not stated) JMJD1C by phosphorylation [Matsuoka 2007, PMID 17525332]
- Interacts with: AR (Y2H) [PMID 17353003]; VHL (IP) [PMID 17353931]